iSynCJ816: Terpenoid Biosynthesis
Organism: Synechocystis sp. PCC 6803
1 reaction and 1 gene.
The model file names no subsystems; reactions are grouped by the subsystem or pathway that their identifiers have in BiGG, VMH, KEGG or MetaCyc, so a group may be only a fragment of its pathway.

reaction | equation | compartment | EC | gene rule | PMID
GGDPR: Geranylgeranyl diphosphate reductase | Geranylgeranyl diphosphate C20H33O7P2 + 3 H+ + 3 Nicotinamide adenine dinucleotide phosphate - reduced → 3 Nicotinamide adenine dinucleotide phosphate + Phytyl diphosphate | cytosol | 1.3.1.83 | chlP [SGL_RS11020] | -